# Tambulin
KEGG compound C10189
Also called: Herbacetin 7,8,4'-trimethyl ether

Properties:
Formula: C18H16O7
Exact mass: 344.0896
Mol weight: 344.31

Classification:
Lipids > PK  Polyketides > PK12 Flavonoids > PK1211 Flavones and Flavonols
Phytochemical compounds > Flavonoids > Flavonoids > Flavonols

Cross-references:
CAS: 571-72-2
PubChem: 12375
ChEBI: 9395
LIPIDMAPS: LMPK12113151
KNApSAcK: C00001104
J-GLOBAL: J853.918I
